CPD-10364 (cpd22652) in ModelSEED biochemistry

formula C23H36O20R2, charge 0; SMILES *C(=O)OC[C@H](CO[C@@H]1O[C@H](CO[C@@H]2O[C@H](CO[C@@H]3O[C@H](CO)[C@H](O)[C@H](O)[C@H]3O)[C@H](O)[C@H](O)[C@H]2O)[C@H](O)[C@H](O)[C@H]1O)OC(*)=O

Synonyms: 1,2-Diacyl-3-O-(beta-D-galactosyl(1->6)-O-beta-D-galactosyl(1->6)-O-beta-D-galactosyl)-sn-glycerol; a (beta-D-galactosyl-(1->6)-beta-D-galactosyl-(1->6)-beta-D-galactosyl)-1,2-diacyl-sn-glycerol; a trigalactosyldiacylglycerol

MetaCyc CPD-10364

Formed in:
- CPD-10363 + D-Galactosyl-12-diacyl-glycerols <=> 1,2-Diacyl-sn-glycerol + CPD-10364 (rxn25788, EC 2.4.1.184)
Consumed in:
- CPD-10364 + D-Galactosyl-12-diacyl-glycerols <=> 1,2-Diacyl-sn-glycerol + Tetragalactosyldiacylglycerol (rxn45612)